EC 3.2.1.180: unsaturated chondroitin disaccharide hydrolase

Reaction catalysed:
- beta-D-4-deoxy-Delta(4)-GlcpA-(1->3)-beta-D-GalpNAc6S + H2O = N-acetyl-beta-D-galactosamine 6-sulfate + 5-dehydro-4-deoxy-D-glucuronate
Other names: unsaturated glucuronyl hydrolase
Comments:
- The enzyme releases 4-deoxy-4,5-didehydro D-glucuronic acid or 4-deoxy-4,5-didehydro L-iduronic acid from chondroitin disaccharides, hyaluronan disaccharides and heparin disaccharides and cleaves both glycosidic (1->3) and (1->4) bonds.
- It prefers the sulfated disaccharides to the unsulfated disaccharides.
Class: Hydrolases (EC 3.-.-.-) > Glycosylases (EC 3.2.-.-) > Glycosidases, i.e. enzymes hydrolyzing O- and S-glycosyl compounds (EC 3.2.1.-)
Rhea reactions: beta-D-4-deoxy-Delta(4)-GlcpA-(1->3)-beta-D-GalpNAc6S + H2O = N-acetyl-beta-D-galactosamine 6-sulfate + 5-dehydro-4-deoxy-D-glucuronate (RHEA:31647)

Swiss-Prot proteins (3 in 3 organisms):
- Streptococcus agalactiae serotype III (strain NEM316): gbs1889 (Q8E372)
- Streptococcus pneumoniae (strain ATCC BAA-255 / R6): ugl (Q8DR77)
- Streptococcus pyogenes serotype M1: ugl (Q9A0T3)
